Ferroptosis induction by Eno in combination with sorafenib in HCC cells
Enocyanin Synergistically Enhances Sorafenib Sensitivity in Hepatocellular Carcinoma via Ferroptosis Induction Associated with p62/Keap1/Nrf2/HO-1 Pathway Inhibition. Mengting Tian, et al. Curr Issues Mol Biol. 2026 Apr;48(4). PMC13114673, F11

Proposed mechanism of ferroptosis induction by Eno in combination with sorafenib in HCC cells. The schematic diagram illustrates our model wherein the anti-tumor effects of the Eno/sorafenib combination are associated with the modulation of the p62/Keap1/Nrf2/HO-1 pathway. The combination treatment down-regulates p62, leading to the release of Keap1. The liberated Keap1 then binds and sequesters Nrf2 in the cytoplasm, thereby inhibiting its nuclear translocation. This results in the down-regulation of key antioxidant proteins, including HO-1, and a reduction in cellular antioxidant capacity (e.g., decreased levels of GSH and GPX4). These changes contribute to the accumulation of Fe2+ and lipid peroxides (LPO), ultimately triggering ferroptosis

Text mining of the figure suggests these Homo sapiens genes: GTF2H1, SQSTM1, KHDRBS1, NUP62, DCTN4, KEAP1, GABPA, NFE2L2, GPX4, HMOX1
